microRNA: rno-miR-101b-3p
Species: Rattus norvegicus
Database: miRTarBase
Content: experimentally tested microRNA to target interactions; genes are those of the organism named

Repressed targets with strong evidence (1):
- mt-Co2 (cytochrome c oxidase II, mitochondrial): Western blot; PMID 26895946
